# Nfa21130 regulon

Organism: Rhodococcus sp. RHA1
Source: RegPrecise 3
Regulator type: Transcription factor
Size: 1 genes in 1 operons
Method: comparative genomics reconstruction; positions are relative to the first gene's start codon

Regulated operons:
- pcaC. Site: GAATTGGCCCAA-(12)-GAATTGAACCAT at -27 (score 9.5). Genes: pcaC (RHA1_ro05073): 4-carboxymuconolactone decarboxylase domain/alkylhydroperoxidase AhpD family core domain protein.

Biological process: Metabolite transport
Regulator family: GntR/MocR
Regulator locus tag: RHA1_ro05072
Regulog: Nfa21130 - Nocardiaceae
